probable hydroxylase large subunit (PA1933); also called yagR

Organism: Pseudomonas aeruginosa PAO1
Location: Cytoplasmic Membrane
General function: oxidation-reduction process
Specific function: oxidoreductase activity

Gene Ontology
Function: oxidoreductase activity
Process: oxidation-reduction process